Candidate Homo sapiens genes, from OCR of the figure and alias matching: MYD88, IL33, CD4

Caption: Schema of possible mechanisms of action of MyD88−/− donor T cells during aGVHD. Various receptor signaling pathways have been shown to use MyD88 as an adaptor protein, including all TLRs except TLR3, the IL-1 superfamily of receptors, and recently the IL-15 receptor. We propose a two-pronged approach as to how MyD88 Tcons are able to resist Treg-mediated suppression. First, signaling through MyD88 activates the PI3K/AKT pathway. Shortly after conditioning for transplant, the damage caused by the conditioning leads to release of various DAMPs, PAMPs, and alarmins that can activate TLR and IL-1R superfamily signaling. The loss of lymphocytes after conditioning also causes excessive IL-15 to be available. IL-6 is produced and released through IL-1R and TLR signaling and can bind to the IL-6R on other Tcons. Both IL-6 signaling and MyD88 signaling can activate the PI3K/AKT pathway. Through a yet to be defined mechanism, others have proposed that hyper-activation of PI3K/AKT signaling promotes resistance of Tcons to suppression by Tregs. Second, we show that sST2 production in Tcons is reduced in MyD88−/− Tcons; however, how MyD88 regulates sST2 production is still unknown. sST2 released by Tcons can bind free IL-33, preventing IL-33/ST2 signaling on Tregs and Th2. IL-33/ST2 signaling on Tregs and Th2 has been shown by numerous groups to promote Treg function. Blocking sST2 with a neutralizing antibody has been shown to increase Treg frequency and ameliorate experimental aGVHD. We hypothesize that MyD88−/− Tcons have less PI3K/AKT activation and secrete less sST2, allowing the Tcons to be better repressed by Treg cells. Solid lines: direct effect; Dashed lines: indirect effect; dotted lines: proposed effect.
Paper: ST2/MyD88 deficiency protects mice against aGVHD and spares T-regulatory cells. Brad Griesenauer, et al. J Immunol. ;202(10):3053-3064. PMC6504559, F7
Pathway figure: Schema of possible mechanisms of action of MyD88−/− donor T cells during aGVHD
